Reaction: ATP + D-Fructose <-> ADP + D-Fructose 1-phosphate (SABIO-RK)
Pathways: Fructose and mannose metabolism; Metabolic pathways; Microbial metabolism in diverse environments
KEGG Reaction: R00866
MetaNetX Reaction: MNXR145340

Aeropyrum pernix: 6-phosphofructokinase (EC 2.7.1.11), APE_0012 (Q9YG89). Source: Sequence, expression, and characterization of the first archaeal ATP-dependent 6-phosphofructokinase, a non-allosteric enzyme related to the phosphofructokinase-B sugar kinase family, from the hyperthermophilic crenarchaeote Aeropyrum pernix (PMID 11797046).
  - ATP + D-Fructose => D-Fructose 1-phosphate + ADP; rate law Michaelis-Menten; recombinant; pH 6.7, 85 °C; Vmax 1.667e-05 katal g^-1, concentration(D-Fructose) 0.0002 M, concentration(ATP) 0.002 M, Km(D-Fructose) 0.001 M
Bos taurus: ketohexokinase (EC 2.7.1.3).
  - D-Fructose + ATP => ADP + D-Fructose 1-phosphate; rate law Michaelis-Menten; pH 7.3, 30 °C; Km(ATP) 0.00021 M, concentration(Phosphocreatine) 0.01 M, concentration(Mg2+) 0.003 M, concentration(D-Fructose) 0.002 M, concentration(ATP) 0.0001 to 0.002 M, concentration(K+) 0.01 M
Bos taurus: ketohexokinase (EC 2.7.1.3), KHK (Q0II75). Source: Liver fructokinase (PMID 13449068).
  - ATP + D-Fructose => ADP + D-Fructose 1-phosphate; tissue liver; activated by Phosphocreatine; cofactor K+, Mg2+; rate law Michaelis-Menten; pH 7.3, 30 °C; concentration(K+) 0 to 2e-05 M, concentration(Mg2+) 0.01 M, Km(K+) 0.0052 M, concentration(Phosphocreatine) 0.005 M, concentration(D-Fructose) 0.002 M, concentration(ATP) 0.005 M
Homo sapiens: ketohexokinase (EC 2.7.1.3).
  - D-Fructose + ATP => ADP + D-Fructose 1-phosphate; rate law Michaelis-Menten; recombinant; pH 7, 25 °C; concentration(ATP) 0.005 M, concentration(D-Fructose) 0 to 0.005 M, Km(D-Fructose) 0.0008 ± 0.00018 M, kcat 7.6 ± 0.7 s^-1
  - ATP + D-Fructose => ADP + D-Fructose 1-phosphate; rate law Michaelis-Menten; recombinant; pH 7, 25 °C; Km(D-Fructose) 0.007 ± 0.0008 M, kcat 6.9 ± 0.6 s^-1, concentration(D-Fructose) 0 to 0.005 M, concentration(ATP) 0.005 M
  - D-Fructose + ATP => D-Fructose 1-phosphate + ADP; rate law Michaelis-Menten; recombinant; pH 7, 25 °C; concentration(ATP) 0 to 0.006 M, concentration(D-Fructose) 0.005 M, Km(ATP) 0.00015 ± 1e-05 M, kcat 7.6 ± 0.7 s^-1
Homo sapiens: ketohexokinase (EC 2.7.1.3), KHK (P50053). Source: Properties of normal and mutant recombinant human ketohexokinases and implications for the pathogenesis of essential fructosuria (PMID 12941785).
  - ATP + D-Fructose => ADP + D-Fructose 1-phosphate
  - D-Fructose + ATP => D-Fructose 1-phosphate + ADP; rate law Michaelis-Menten; recombinant; pH 7, 25 °C; kcat 6.9 ± 0.6 s^-1, Km(ATP) 0.00036 ± 2e-05 M, concentration(ATP) 0 to 0.004 M, concentration(D-Fructose) 0.01 M
Homo sapiens: ketohexokinase (EC 2.7.1.3), KHK (P50053). Source: The purification and properties of human liver ketohexokinase. A role for ketohexokinase and fructose-bisphosphate aldolase in the metabolic production of oxalate from xylitol (PMID 2996495).
  - D-Fructose + ATP => D-Fructose 1-phosphate + ADP; tissue liver; pH 7.5, 37 °C; Km(D-Fructose) 0.00086 M, Vmax 0.0001567 katal g^-1, concentration(ATP) 0.015 M, specific enz. activity 4.667e-08 ± 1.833e-08 mol s^-1 g^-1, concentration(D-Fructose) 0 to 0.005 M
Rattus norvegicus: ketohexokinase (EC 2.7.1.3), Khk (Q02974). Source: Presence of fructokinase in pancreatic islets (PMID 2551726).
  - ATP + D-Fructose => D-Fructose 1-phosphate + ADP; tissue pancreatic islet; cofactor K+; pH 7.4, 37 °C; concentration(K+) 0.1 M, Km(D-Fructose) 0.0008 ± 0.0002 M, concentration(D-Fructose) 5e-05 to 0.00205 M, concentration(ATP) 0.005 M
  - D-Fructose + ATP => D-Fructose 1-phosphate + ADP; tissue pancreatic islet; inhibited by D-Tagatose; cofactor K+; rate law Inhibition; pH 7.4, 37 °C; concentration(D-Fructose) 5e-05 M, concentration(K+) 0.1 M, concentration(ATP) 0.005 M, Ki(D-Tagatose) 0.0045 M
Rattus norvegicus: ketohexokinase (EC 2.7.1.3), Khk (Q02974). Source: The mechanism of guanosine triphosphate depletion in the liver after a fructose load. The role of fructokinase (PMID 2992452).
  - D-Fructose + ATP => D-Fructose 1-phosphate + ADP; tissue liver; activated by K+; rate law Competitive product inhibition; pH 7.4; concentration(D-Fructose) 0.0002 to 0.01 M, Ki(ADP) 0.0011 M, concentration(ADP) 0 to 0.002 M, Km(D-Fructose) 0.00083 M, concentration(K+) 0.1 M, concentration(ATP) 0.006 M
  - D-Fructose + ATP => D-Fructose 1-phosphate + ADP; tissue liver; activated by K+; rate law Michaelis-Menten; pH 7.4; Km(ATP) 0.00143 M, concentration(D-Fructose) 0.002 M, concentration(K+) 0.1 M, concentration(ATP) 0 to 0.006 M
  - ATP + D-Fructose => ADP + D-Fructose 1-phosphate; tissue liver; activated by K+; inhibited by GDP; rate law Inhibition; pH 7.4; concentration(ATP) 0.006 M, Ki(GDP) 0.0012 M, concentration(D-Fructose) 0.002 M, concentration(K+) 0.1 M
Rattus norvegicus: ketohexokinase (EC 2.7.1.3), Khk (Q02974). Source: Purification and properties of rat liver fructokinase (PMID 6029444).
  - D-Fructose + ATP => D-Fructose 1-phosphate + ADP; tissue liver; rate law Michaelis-Menten; pH 7.5, 25 °C; Km(D-Fructose) 0.0004 M, concentration(D-Fructose) 0.0005 to 0.008 M, Vmax 0.000305 mol s^-1 g^-1, concentration(ATP) 0.015 M
  - ATP + D-Fructose => D-Fructose 1-phosphate + ADP; tissue liver; rate law Michaelis-Menten; pH 7.5, 25 °C; Km(ATP) 0.0015 M, concentration(ATP) 0.001 to 0.015 M, Vmax 0.000305 mol s^-1 g^-1, concentration(D-Fructose) 0.005 M